MNXR205717: reaction in the MetaNetX namespace

Reaction: Myosin-Light-Chain (MNXM1563708) + H(+) (MNXM1) + ATP (MNXM3) = Myosin-Light-Chain-Phosphate (MNXM1563709) + ADP (MNXM40333)
Mass and charge balanced.

The same reaction in each source database:
- VMH HMR_9493: h + ATP + Myosin-Light-Chain => ADP + Myosin-Light-Chain-Phosphate
